Disease: IMAGE syndrome
KEGG disease H02319
Category: Endocrine and metabolic disease

IMAGE syndrome (intrauterine growth restriction, metaphyseal dysplasia, adrenal hypoplasia congenita and genital anomalies) is an autosomal dominant undergrowth developmental disorder with life-threatening consequences and caused by mutations in CDKN1C.

## Genes
CDKN1C (cyclin dependent kinase inhibitor 1C)

## Subgroups
IMAGE-I syndrome

## Classification
Human diseases in ICD-11 classification > 05 Endocrine, nutritional or metabolic diseases > Endocrine diseases > Disorders of the adrenal glands or adrenal hormone system > 5A74  Adrenocortical insufficiency

## Cross-references
ICD-11: 5A74.Y
MeSH: C564543
OMIM: 614732

## References
Arboleda VA et al. Mutations in the PCNA-binding domain of CDKN1C cause IMAGe syndrome. Nat Genet 44:788-92 (2012) doi:10.1038/ng.2275
